Cortical actin regulation modulates vascular contractility and compliance in veins.
Cortical actin regulation modulates vascular contractility and compliance in veins. Robert J Saphirstein, et al. J Physiol. 2015 Sep 1;593(Pt 17):3929-3941. PMC4575578, Figure 5

Model: contractile activation of venous smooth muscle alters engagement of the cell–matrix adhesion via cortical actin switch and ERK activation is facilitated by SrcA, diagrammatic view of unstimulated cell showing that the non-muscle cortical actin cytoskeleton containing the FAs is disengaged from a population of the contractile filaments. B, agonist (PE) activation promotes cortical non-muscle actin polymerization which increases the engagement (the ‘actin switch’) of the non-muscle cortical cytoskeleton with the contractile filaments. Conversely, CytoD inhibits agonist-induced cortical actin polymerization and connections to the contractile filaments. Agonist activation also activates Src, facilitating downstream signalling to ERK and caldesmon (CaD) phosphorylation, which enhances agonist-induced contractility and tissue stiffness due to crossbridge attachment. This pathway is inhibited by the Src inhibitor PP2. MLCK, myosin light chain kinase; LC20, 20kDa myosin light chains; ECM, extracellular matrix.
